TSR4 (SGD:S000005382)
Organism: Saccharomyces cerevisiae S288C
Type: Gene Ontology causal activity model

Annotated activities:
- TSR4 acts in ribosomal small subunit biogenesis (input RPS6A) [genetic interaction, mutant phenotype: PMID 31062022]
- TSR4 acts in ribosomal small subunit biogenesis [mutant phenotype: PMID 31182640]
- TSR4 acts in maturation of SSU-rRNA [mutant phenotype: PMID 19806183]
- TSR4 has protein folding chaperone; primary input RPS2 [physical interaction: PMID 31062022, PMID 31182640]
Other statements:
- TSR4 (located in cytoplasm) [direct assay: PMID 31182640]
- TSR4 (located in cytoplasm) [high throughput direct assay: PMID 14562095]